Reaction: Agaroses + H2O = neoagarotetraose + neoagarohexaose
Not balanced or not checked.
Compounds:
- Agaroses (MNXM491121; seedM:cpd22315), C24H36O19*2, charge 0, SMILES [*]O[C@@H]1O[C@H]2CO[C@@H]([C@@H]1O)[C@@H]2O[C@@H]1O[C@H](CO)[C@H](O)[C@H](O[C@@H]2O[C@H]3CO[C@@H]([C@@H]2O)[C@@H]3O[C@@H]2O[C@H](CO)[C@H](O)[C@H](O[*])[C@H]2O)[C@H]1O
- H2O (WATER; mnx:WATER), H2O, charge 0, SMILES [H]O[H]
- neoagarotetraose (MNXM739039; metacycM:CPD-13434), C24H38O19, charge 0, SMILES OC[C@H]1O[C@@H](O)[C@H](O)[C@@H](O[C@@H]2O[C@H]3CO[C@@H]([C@@H]2O)[C@@H]3O[C@@H]2O[C@H](CO)[C@H](O)[C@H](O[C@@H]3O[C@H]4CO[C@@H]([C@@H]3O)[C@@H]4O)[C@H]2O)[C@H]1O
- neoagarohexaose (MNXM8937; metacycM:CPD-13436), C36H56O28, charge 0, SMILES OC[C@H]1O[C@@H](O)[C@H](O)[C@@H](O[C@@H]2O[C@H]3CO[C@@H]([C@@H]2O)[C@@H]3O[C@@H]2O[C@H](CO)[C@H](O)[C@H](O[C@@H]3O[C@H]4CO[C@@H]([C@@H]3O)[C@@H]4O[C@@H]3O[C@H](CO)[C@H](O)[C@H](O[C@@H]4O[C@H]5CO[C@@H]([C@@H]4O)[C@@H]5O)[C@H]3O)[C@H]2O)[C@H]1O

The same reaction in each source database:
- ModelSEED: H2O + Agaroses = neoagarotetraose + neoagarohexaose

Names: RXN-12424.c; beta-agarase
EC numbers: 3.2.1.81 (beta-agarase)
Source identifiers: ModelSEED rxn22891
MetaNetX MNXR176414
